MET3 (SGD:S000003771)
Organism: Saccharomyces cerevisiae S288C
Type: Gene Ontology causal activity model

Annotated activities:
- MET3 acts in sulfate assimilation [mutant phenotype: PMID 197388]
- MET3 acts in sulfur amino acid metabolic process [mutant phenotype: PMID 1101032]
- MET3 has sulfate adenylyltransferase (ATP) activity [direct assay: PMID 10092498]
Other statements:
- MET3 (located in cytoplasm) [high throughput direct assay: PMID 14562095]
- MET3 (located in mitochondrion) [high throughput direct assay: PMID 14576278]
- sulfate adenylyltransferase (ATP) activity